MNXR131543: purine-nucleoside phosphorylase

Reaction: alpha-D-ribose 1-phosphate + 6-Mercaptoguanine = 2-amino-9-[(2R,3R,4S,5R)-3,4-dihydroxy-5-(hydroxymethyl)-2-oxolanyl]-3H-purine-6-thione + phosphate
Not balanced or not checked.
EC numbers: 2.4.2.1 (purine-nucleoside phosphorylase)

The same reaction in each source database:
- SABIO-RK 12854: Phosphate + 6-Mercaptoguanosine = alpha-D-Ribose 1-phosphate + 6-Mercaptoguanine
